Causal activity model. Organism: Mus musculus.

1. activity of Abcc9 [direct assay: PMID 20123112]
   is causally upstream of or within negative regulation of apoptotic process [direct assay: PMID 20123112]

2. activity of Abcc9 [direct assay: PMID 20123112]
   is causally upstream of or within response to hypoxia [direct assay: PMID 20123112]

3. activity of Abcc9 [direct assay: PMID 20123112]
   is causally upstream of or within cellular response to chemical stress [direct assay: PMID 20123112]

4. activity of Abcc9 [direct assay: PMID 20123112]
   is causally upstream of or within potassium ion transmembrane transport [direct assay: PMID 20123112]

5. activity of Abcc9 [direct assay: PMID 20123112]
   is causally upstream of or within ATP metabolic process [direct assay: PMID 20123112]

Gene products: Abcc9

Model: Abcc9 mouse PMID:20123112